DNER (delta/notch like EGF repeat containing)
Homo sapiens, PhosphoSitePlus regulatory sites

Protein type: Membrane protein, integral; Receptor, misc.
UniProt: Q8NFT8

Modified sites with a known effect (4):
- Y677 phosphorylation: QGSSRPAyEEFYNCR | domain DNER_C | function: intracellular localization | PMID 18474614
- Y681 phosphorylation: RPAYEEFyNCRSIDS | domain DNER_C | function: intracellular localization | PMID 18474614
- Y718 phosphorylation: YDVSPIAyEDYSPDD | domain DNER_C | function: intracellular localization | PMID 18474614
- Y721 phosphorylation: SPIAYEDySPDDKPL | domain DNER_C | function: intracellular localization | PMID 18474614
